Macular dystrophy
KEGG disease H01770
Category: Nervous system disease

The inherited macular dystrophies are characterized by bilateral visual loss and the finding of generally symmetrical macular abnormalities visible either on ophthalmoscopy or on retinal angiographs.

[Genes]
(MCDR2) PROM1 (prominin 1)
(MCDR4) CLEC3B (C-type lectin domain family 3 member B)
(MCDR5) CDHR1 (cadherin related family member 1)
(CCMD) MSFD8 (major facilitator superfamily domain containing 8)
(MDCD) SAMD7 (sterile alpha motif domain containing 7)

[Networks]
Lysosome (nt06551)

[Subgroups]
Retinal macular dystrophy (MCDR)
Macular dystrophy with central cone involvement (CCMD)
Macular dystrophy with or without cone dysfunction (MDCD)
Stargardt disease
Cone-rod dystrophy
Vitelliform macular dystrophy
X-linked juvenile retinoschisis
Occult macular dystrophy
Central areolar choroidal dystrophy
Pattern dystrophies of the retinal pigment epithelium

[Classification]
Human diseases in ICD-11 classification > 09 Diseases of the visual system > Disorders of the eyeball posterior segment > Disorders of the retina > 9B70  Inherited retinal dystrophies
Pathway-based classification of diseases > Cellular processes > nt06551  Lysosome

[Cross-references]
ICD-11: 9B70
MeSH: D057826 D008268
OMIM: 136550 608051 619977 613660 616170 620762

[References]
Bitoun P et al. Congenital macular dystrophy, corpus callosum agenesis, hippocampi hypoplasia--a novel neuro-ophthalmic syndrome: case report. Ophthalmic Genet 33:39-43 (2012) doi:10.3109/13816810.2011.596892
Liutkeviciene R et al. Inherited macular dystrophies and differential diagnostics. Medicina (Kaunas) 48:485-95 (2012)
Michaelides M et al. The genetics of inherited macular dystrophies. J Med Genet 40:641-50 (2003) doi:10.1136/jmg.40.9.641
Arrigoni FI et al. Extended extraocular phenotype of PROM1 mutation in kindreds with known autosomal dominant macular dystrophy. Eur J Hum Genet 19:131-7 (2011) PMID:20859302 [MCDR2]
Zhou R et al. CLEC3B is a novel causative gene for macular-retinal dystrophy. Genet Med 24:1249-1260 (2022) PMID:35331648 [MCDR4]
Malechka VV et al. Clinical Phenotypes of CDHR1-Associated Retinal Dystrophies. Genes (Basel) 13:925 (2022) PMID:35627310 [MCDR5]
Roosing S et al. Mutations in MFSD8, encoding a lysosomal membrane protein, are associated with nonsyndromic autosomal recessive macular dystrophy. Ophthalmology 122:170-9 (2015) PMID:25227500 [CCMD]
Bauwens M et al. Mutations in SAMD7 cause autosomal-recessive macular dystrophy with or without cone dysfunction. Am J Hum Genet 111:393-402 (2024) PMID:38272031 [MDCD]
